# phosphoserine phosphatase
KEGG ortholog K22305
Symbol: psp
EC: 3.1.3.3

Reactions catalysed:
  O-Phospho-L-serine + H2O <=> L-Serine + Orthophosphate (R00582)

Pathways:
  Glycine, serine and threonine metabolism (map00260)
  Methane metabolism (map00680)
  Metabolic pathways (map01100)
  Biosynthesis of secondary metabolites (map01110)
  Microbial metabolism in diverse environments (map01120)
  Carbon metabolism (map01200)
  Biosynthesis of amino acids (map01230)

Modules:
  Serine biosynthesis, glycerate-3P => serine (M00020)

Functional classification:
  Enzymes > 3. Hydrolases > 3.1  Acting on ester bonds > 3.1.3  Phosphoric-monoester hydrolases > 3.1.3.3  phosphoserine phosphatase

Cross-references:
  COG: COG0406
  GO: 0036424

References:
  Chiba Y et al. Discovery and analysis of cofactor-dependent phosphoglycerate mutase homologs as novel phosphoserine phosphatases in Hydrogenobacter thermophilus. J Biol Chem 287:11934-41 (2012) doi:10.1074/jbc.M111.330621
